Organism: Lacticaseibacillus casei (strain BL23) (Lactobacillus casei)

Sub-pathway: L-seryl-tRNA(Sec) from L-serine and tRNA(Sec)
Step 1 of 1: Serine--tRNA ligase, gene serS (LCABL_20590), UniProt B3W8V7, EC 6.1.1.11
  tRNA(Ser) + L-serine + ATP = L-seryl-tRNA(Ser) + AMP + diphosphate + H(+) [RHEA:12292]
  tRNA(Sec) + L-serine + ATP = L-seryl-tRNA(Sec) + AMP + diphosphate + H(+) [RHEA:42580]
  Location: Cytoplasm
  Evidence for the pathway: by sequence model

Pathway: selenocysteinyl-tRNA(Sec) biosynthesis (aminoacyl-trna biosynthesis) in Lacticaseibacillus casei (strain BL23) (Lactobacillus casei).
